growth arrest-specific 1
KEGG ortholog K06232
Symbol: GAS1

[Pathways]
  Hedgehog signaling pathway (map04340)

[Genes in model organisms]
  Homo sapiens (human): GAS1
  Mus musculus (house mouse): Gas1
  Rattus norvegicus (rat): Gas1
  Danio rerio (zebrafish): gas1b, gas1a

[References]
  Del Sal G et al. The growth arrest-specific gene, gas1, is involved in growth suppression. Cell 70:595-607 (1992) PMID:1505026
